# Triosephosphate isomerase (gene TPI1, UniProt P17751, HMDBP13076); also called TIM, Methylglyoxal synthase, Triose-phosphate isomerase

Organism: Mus musculus
EC: 5.3.1.1, 4.2.3.3
Specific function: Triosephosphate isomerase is an extremely efficient metabolic enzyme that catalyzes the interconversion between dihydroxyacetone phosphate (DHAP) and D-glyceraldehyde-3-phosphate (G3P) in glycolysis and gluconeogenesis.It is also responsible for the non-negligible production of methylglyoxal a reactive cytotoxic side-product that modifies and can alter proteins, DNA and lipids.
Domains: TIM (PF00121)

## Reactions
Glyceraldehyde 3-phosphate = Dihydroxyacetone phosphate (experimental data; R01015)

## Pathways
Biosynthesis of amino acids (map01230); Carbon metabolism (map01200); Fructose and mannose metabolism (map00051); gluconeogenesis; glycolysis; Glycolysis / Gluconeogenesis (map00010); Inositol phosphate metabolism (map00562)

## Gene Ontology
Biological process: gluconeogenesis; glyceraldehyde-3-phosphate biosynthetic process; glyceraldehyde-3-phosphate metabolic process; multicellular organismal development; glycolysis; glucose metabolic process; methylglyoxal biosynthetic process; glycerol catabolic process
Cellular component: cytosol
Molecular function: isomerase activity; triose-phosphate isomerase activity; ubiquitin protein ligase binding; methylglyoxal synthase activity; protein homodimerization activity

## References
PMID 15489334, PMID 16141072, PMID 21183079, PMID 19468303, PMID 17242355, PMID 23806337, PMID 9445485, PMID 2377473, PMID 7739600, PMID 16800626